Left side:
- glycocholate (inside): CHEBI:29746; formula C26H42NO6, charge -1; SMILES C[C@H](CCC(=O)NCC(=O)[O-])[C@H]1CC[C@H]2[C@@H]3[C@H](O)C[C@@H]4C[C@H](O)CC[C@]4(C)[C@H]3C[C@H](O)[C@]12C
- glutathione [glutathionate(1−)] (inside): CHEBI:57925; formula C10H16N3O6S, charge -1; SMILES [NH3+][C@@H](CCC(=O)N[C@@H](CS)C(=O)NCC(=O)[O-])C(=O)[O-]
- ATP [ATP(4−)]: CHEBI:30616; formula C10H12N5O13P3, charge -4; SMILES Nc1ncnc2c1ncn2[C@@H]1O[C@H](COP(=O)([O-])OP(=O)([O-])OP(=O)([O-])[O-])[C@@H](O)[C@H]1O
- H2O [water]: CHEBI:15377; formula H2O, charge 0; SMILES O
Right side:
- glycocholate (outside): CHEBI:29746; formula C26H42NO6, charge -1; SMILES C[C@H](CCC(=O)NCC(=O)[O-])[C@H]1CC[C@H]2[C@@H]3[C@H](O)C[C@@H]4C[C@H](O)CC[C@]4(C)[C@H]3C[C@H](O)[C@]12C
- glutathione [glutathionate(1−)] (outside): CHEBI:57925; formula C10H16N3O6S, charge -1; SMILES [NH3+][C@@H](CCC(=O)N[C@@H](CS)C(=O)NCC(=O)[O-])C(=O)[O-]
- ADP [ADP(3−)]: CHEBI:456216; formula C10H12N5O10P2, charge -3; SMILES Nc1ncnc2c1ncn2[C@@H]1O[C@H](COP(=O)([O-])OP(=O)([O-])[O-])[C@@H](O)[C@H]1O
- phosphate [hydrogenphosphate]: CHEBI:43474; formula HO4P, charge -2; SMILES O=P([O-])([O-])O
- H(+) [hydron]: CHEBI:15378; formula H, charge 1; SMILES [H+]
Reaction SMILES (left to right): [H][C@@]12C[C@H](O)CC[C@]1(C)[C@@]1([H])C[C@H](O)[C@@]3(C)[C@@]([H])(CC[C@]3([H])[C@H](C)CCC(=O)NCC(=O)[O-])[C@]1([H])[C@H](O)C2.[NH3+][C@@H](CCC(=O)N[C@@H](CS)C(=O)NCC(=O)[O-])C(=O)[O-].NC1=NC=NC2=C1N=CN2[C@@H]1O[C@H](COP(=O)([O-])OP(=O)([O-])OP(=O)([O-])[O-])[C@@H](O)[C@H]1O.[H]O[H]>>[H][C@@]12C[C@H](O)CC[C@]1(C)[C@@]1([H])C[C@H](O)[C@@]3(C)[C@@]([H])(CC[C@]3([H])[C@H](C)CCC(=O)NCC(=O)[O-])[C@]1([H])[C@H](O)C2.[NH3+][C@@H](CCC(=O)N[C@@H](CS)C(=O)NCC(=O)[O-])C(=O)[O-].NC1=NC=NC2=C1N=CN2[C@@H]1O[C@H](COP(=O)([O-])OP(=O)([O-])[O-])[C@@H](O)[C@H]1O.O=P([O-])([O-])O.[H+]
Status: approved, transport across a membrane, chemically balanced.

Enzymes curated in Swiss-Prot (4 proteins, 4 organisms):
- Homo sapiens (Human): ABCC4, ATP-binding cassette sub-family C member 4 (O15439; physiological direction left-to-right; experimental; PMID:16282361)
- Bos taurus (Bovine): ABCC4, ATP-binding cassette sub-family C member 4 (A0AAA9T569; by similarity)
- Mus musculus (Mouse): Abcc4, ATP-binding cassette sub-family C member 4 (E9Q236; physiological direction left-to-right; by similarity)
- Rattus norvegicus (Rat): Abcc4, ATP-binding cassette subfamily C member 4 (F1M3J4; physiological direction left-to-right; by similarity)

Literature: PMID:16282361

These participants make up RHEA:66400: glycocholate(in) + glutathione(in) + ATP + H2O = glycocholate(out) + glutathione(out) + ADP + phosphate + H(+)
